Organism: Shewanella frigidimarina (strain NCIMB 400)

Member: Elongation factor P, gene efp (Sfri_1908), UniProt Q082R1
  Location: Cytoplasm
  Function: Involved in peptide bond synthesis. Stimulates efficient translation and peptide-bond synthesis on native or reconstituted 70S ribosomes in vitro. Probably functions indirectly by altering the affinity of the ribosome for aminoacyl-tRNA, thus increasing their reactivity as acceptors for peptidyl transferase.
  Evidence for the pathway: by sequence model

Pathway: polypeptide chain elongation (protein biosynthesis) in Shewanella frigidimarina (strain NCIMB 400).
